Text mining of the figure suggests these Homo sapiens genes: INS, IRS1, BAD, PDK1, PTEN, FOXO1, TSC1, TSC2, RHEB, BRAF, MTOR, EIF4E

Caption: Pathway summary of peptide array and antibody array results. Figure displays an overview of the observed results combining both peptide array and antibody array techniques. Phosphorylation/dephosphorylation refers to phosphorylation state of peptides comparing infected to uninfected samples (peptide arrays) or late to early infected samples (antibody arrays). Early changes refer to differential phosphorylation at the 24 h and/or 96 h time points. Late changes refer to differential phosphorylation at the 1 week and/or 3 week time points.
Paper: Salmonella enterica Typhimurium infection causes metabolic changes in chicken muscle involving AMPK, fatty acid and insulin/mTOR signaling. Ryan J Arsenault, et al. Vet Res. 2013;44(1):35-35. PMC3663815, F7
Pathway figure: Pathway summary of peptide array and antibody array results
